Pathway figure: Proposed biosynthesis of Alpha- and Beta-thujone in
Paper: The Gymnosperm Cytochrome P450 CYP750B1 Catalyzes Stereospecific Monoterpene Hydroxylation of (+)-Sabinene in Thujone Biosynthesis in Western Redcedar. Andreas Gesell, et al. Plant Physiol. 2015 May;168(1):94-106. PMC4424034, Figure 1
Automatic matches of the figure's words to Homo sapiens gene names (unchecked): CISH

Caption: Proposed biosynthesis of α- and β-thujone in . The monoterpenenoids α- and β-thujone are proposed to derive from GDP through a four-step biosynthetic pathway starting with (+)-sabinene synthase (). Sabinene may be oxidized to either (+)-cis- or (+)-trans-sabinol followed by oxidation to (+)-sabinone as the proposed direct precursor to α- and β-thujone. Here, we provide evidence for (+)-trans-sabinol but not (+)-cis sabinol as an intermediate in thujone biosynthesis in the gymnosperm . In contrast, in the angiosperm common garden sage, thujone is formed by the (+)-cis-sabinol intermediate (). This article describes (+)-trans-sabinol dehydrogenase enzyme activity in tissue extract and gene discovery and functional characterization of (+)-sabinene-3-hydroxylase. The proposed pathway was redrawn based on .
